Organism: Rhodococcus jostii (strain RHA1)

Member: 3,4-dihydroxyphthalate decarboxylase, gene padC1 (RHA1_ro08161), UniProt Q0RWC9, EC 4.1.1.69
  3,4-dihydroxyphthalate + H(+) => 3,4-dihydroxybenzoate + CO2 [RHEA:18601]
  Cofactors: a divalent metal cation
  Evidence for the pathway: curator inference (PMID:15937168)

Pathway: phthalate degradation (xenobiotic degradation) in Rhodococcus jostii (strain RHA1).
